Pathway: Sphingolipid metabolism
Organism: Pongo abelii (Sumatran orangutan) (Pongo pygmaeus abelii)

Class: Sphingolipid metabolism

Member: Lysosomal acid glucosylceramidase, gene GBA1, UniProt Q5R8E3, EC 3.2.1.45, 2.4.1.-, 3.2.1.-, 3.2.1.46
  a beta-D-glucosyl-(1<->1')-N-acylsphing-4-enine + H2O => an N-acylsphing-4-enine + D-glucose [RHEA:13269]
  a beta-D-galactosyl-(1<->1')-N-acylsphing-4-enine + H2O => D-galactose + an N-acylsphing-4-enine [RHEA:14297]
  cholesteryl 3-beta-D-glucoside + H2O => cholesterol + D-glucose [RHEA:11956]
  a beta-D-glucosyl-(1<->1')-N-acylsphing-4-enine + cholesterol <=> cholesteryl 3-beta-D-glucoside + an N-acylsphing-4-enine [RHEA:58264]
  beta-D-glucosyl-N-(9Z-octadecenoyl)-sphing-4E-enine + cholesterol <=> N-(9Z-octadecenoyl)-sphing-4-enine + cholesteryl 3-beta-D-glucoside [RHEA:58324]
  beta-D-glucosyl-N-octanoylsphing-4E-enine + cholesterol <=> N-octanoylsphing-4-enine + cholesteryl 3-beta-D-glucoside [RHEA:70303]
  beta-D-glucosyl-N-dodecanoylsphing-4-enine + cholesterol <=> N-dodecanoylsphing-4-enine + cholesteryl 3-beta-D-glucoside [RHEA:70307]
  beta-D-glucosyl-(1<->1)-N-octadecanoylsphing-4-enine + cholesterol <=> cholesteryl 3-beta-D-glucoside + N-octadecanoylsphing-4-enine [RHEA:70311]
  beta-D-glucosyl-(1<->1')-N-(15Z-tetracosenoyl)-sphing-4-enine + cholesterol <=> N-(15Z-tetracosenoyl)-sphing-4-enine + cholesteryl 3-beta-D-glucoside [RHEA:70315]
  a beta-D-galactosyl-(1<->1')-N-acylsphing-4-enine + cholesterol <=> cholesteryl 3-beta-D-galactoside + an N-acylsphing-4-enine [RHEA:70235]
  1-(beta-D-galactosyl)-N-dodecanoylsphing-4-enine + cholesterol <=> cholesteryl 3-beta-D-galactoside + N-dodecanoylsphing-4-enine [RHEA:70255]
  a beta-D-xylosyl-(1<->1')-N-acylsphing-4-enine + cholesterol => cholesteryl 3-beta-D-xyloside + an N-acylsphing-4-enine [RHEA:70239]
  beta-D-xylosyl-(1<->1')-N-(9Z-octadecenoyl)-sphing-4-enine + cholesterol => cholesteryl 3-beta-D-xyloside + N-(9Z-octadecenoyl)-sphing-4-enine [RHEA:70251]
  Location: Lysosome membrane; Peripheral membrane protein; Lumenal side
  Function: Glucosylceramidase that catalyzes, within the lysosomal compartment, the hydrolysis of glucosylceramides/GlcCers (such as beta-D-glucosyl-(1<->1')-N-acylsphing-4-enine) into free ceramides (such as N-acylsphing-4-enine) and glucose. Plays a central role in the degradation of complex lipids and the turnover of cellular membranes. Through the production of ceramides, participates in the PKC-activated salvage pathway of ceramide formation. Catalyzes the glucosylation of cholesterol, through a transglucosylation reaction where glucose is transferred from GlcCer to cholesterol. GlcCer containing mono-unsaturated fatty acids (such as beta-D-glucosyl-N-(9Z-octadecenoyl)-sphing-4-enine) are preferred as glucose donors for cholesterol glucosylation when compared with GlcCer containing same chain length of saturated fatty acids (such as beta-D-glucosyl-N-octadecanoyl-sphing-4-enine). Under specific conditions, may alternatively catalyze the reverse reaction, transferring glucose from cholesteryl 3-beta-D-glucoside to ceramide. Can also hydrolyze cholesteryl 3-beta-D-glucoside producing glucose and cholesterol. Catalyzes the hydrolysis of galactosylceramides/GalCers (such as beta-D-galactosyl-(1<->1')-N-acylsphing-4-enine), as well as the transfer of galactose between GalCers and cholesterol in vitro, but with lower activity than with GlcCers. Contrary to GlcCer and GalCer, xylosylceramide/XylCer (such as beta-D-xyosyl-(1<->1')-N-acylsphing-4-enine) is not a good substrate for hydrolysis, however it is a good xylose donor for transxylosylation activity to form cholesteryl 3-beta-D-xyloside.
  Evidence for the pathway: by similarity
